The Photo-responsive Zinc Ionophore (PZI) Family (TC 1.D.249)

Transporter Classification Database family. Class 1: Channels/Pores; subclass 1.D: Non-Ribosomally Synthesized Channels.

The Photo-responsive Zinc Ionophore (PZI) Family In this situation, light is used to initiate the release of diffusible chemical signals from one population of vesicles to another. This triggers transmembrane cation transport in the receiver vesicles and amplifies the signal, in a manner reminiscent of signaling mechanisms in biology. Gartland et al. 2023 reported an example of a synthetic inter-vesicle signalling system, in which diffusible chemical signals trigger transmembrane ion transport in a manner reminiscent of signalling pathways in biology. The system is derived from novel ortho-nitrobenzyl and BODIPY photo-caged ZnII transporters, in which cation transport is triggered by photo-decaging with UV or red light, respectively. This decaging reaction can be used to trigger the release of the cationophores from a small population of sender vesicles. This in turn triggers the transport of ions across the membrane of a larger population of receiver vesicles, but not across the sender vesicle membrane, leading to overall inter-vesicle signal transduction and amplification.